Organism: Mus musculus
Source: miRTarBase
Content: experimentally tested microRNA to target interactions; genes are those of the organism named

Weak evidence from HITS-CLIP聽, PMID 24038734 (2):
Hmox1 Pxdn

microRNA: hsa-miR-4728-3p
